# Px3
Class: ion channel
Family: Connexins and Pannexins
Genes: human PANX3; mouse Panx3; rat Panx3

Ligands:
1. Approved drug: flufenamic acid (inhibitor, non-selective; human; little block by flufenamic acid)
2. carbenoxolone (inhibitor, non-selective; human)